EC 4.6.1.22: Bacillus subtilis ribonuclease (BRENDA) (part 2 of 2)

Purification:
- almost homogeneous; Bacillus subtilis [Yamasaki 1969]
- by CM-Sepharose ion-exchange chromatography and affinity chromatography; Bacillus subtilis [Niranjanakumari 2007]
- partial 17fold of the intracellular enzyme; Bacillus subtilis [Nishimura 1960]
- partial 30fold; Proteus mirabilis [Center 1968]
- recombinant wild-type and mutant protein P proteins from Escherichia coli strain BL21 (DE3) pLysS; Bacillus subtilis [Chang 2010]
- RNases J1, J2 and the RNase J1/J2 complex purified on cobalt column and by gel filtration; Bacillus subtilis [Mathy 2010]
- the protein is purified from Bacillus subtilis cultures, using a DEAE-Sepharose Fast Flow column, a Phenyl Sepharose 6 Fast Flow column and a hydroxyapatite column; Bacillus subtilis [Liu 2007]

Renaturation:
- denaturing the enzyme with 6 M guanidine-HCl; Bacillus subtilis [Chang 2010]

Application:
- biotechnology (bacisubin is an antifungal protein); Bacillus subtilis [Liu 2007]

Names used:
- Bacillus subtilis ribonuclease; Bacillus subtilis [Niranjanakumari 2007, Britton 2007, Liu 2007]
- Bacisubin; Bacillus subtilis [Liu 2007]
- bifunctional 5'-3' exo/endoribonuclease; Bacillus subtilis, Thermus thermophilus [Dorleans 2011]
- endoribonuclease J1; Bacillus subtilis [Jamalli 2014]
- endoribonuclease J2; Bacillus subtilis [Jamalli 2014]
- endoribonuclease RNase Y; Bacillus subtilis [Yao 2010]
- P protein; Bacillus subtilis [Chang 2010]
- ribonuclease J1; Bacillus subtilis, Streptococcus pyogenes [Mathy 2010, Bugrysheva 2010]
- ribonuclease J2; Bacillus subtilis, Streptococcus pyogenes [Mathy 2010, Bugrysheva 2010]
- ribonuclease P protein; Bacillus subtilis [Chang 2010]
- ribonuclease YkqC; Bacillus subtilis [Britton 2007]
- RNase J; Bacillus subtilis, Thermus thermophilus [Dorleans 2011]
- RNase J1; Bacillus subtilis, Streptococcus pyogenes [Britton 2007, Mathy 2010, Yao 2009, Jamalli 2014, Bugrysheva 2010, Condon 2010, Dorleans 2011]
- RNase J2; Bacillus subtilis, Streptococcus pyogenes [Mathy 2010, Jamalli 2014, Bugrysheva 2010, Condon 2010]
- RNase P; Bacillus subtilis [Niranjanakumari 2007, Chang 2010]
- RNase Y; Bacillus subtilis [Yao 2010, Bruscella 2011, Laalami 2013]
- YkqC/RNase J1; Bacillus subtilis [Britton 2007]

References:
[Nishimura 1960] Nishimura, S.; Maruo, B. Intracellular ribonuclease from Bacillus subtilis (1960), Biochim. Biophys. Acta, 40, 355-357.
[Yamasaki 1969] Yamasaki, M.; Arima, K. Intracellular ribonuclease of Bacillus subtilis; specific inhibition by ATP and dATP (1969), Biochem. Biophys. Res. Commun., 37, 430-436.
[Center 1968] Center, M.S.; Behal, F.J. Studies on the ribonuclease activity of Proteus mirabilis (1968), Biochim. Biophys. Acta, 151, 698-699.
[Niranjanakumari 2007] Niranjanakumari, S.; Day-Storms, J.J.; Ahmed, M.; Hsieh, J.; Zahler, N.H.; Venters, R.A.; Fierke, C.A. Probing the architecture of the B. subtilis RNase P holoenzyme active site by cross-linking and affinity cleavage (2007), RNA, 13, 521-535.
[Britton 2007] Britton, R.A.; Wen, T.; Schaefer, L.; Pellegrini, O.; Uicker, W.C.; Mathy, N.; Tobin, C.; Daou, R.; Szyk, J.; Condon, C. Maturation of the 5 end of Bacillus subtilis 16S rRNA by the essential ribonuclease YkqC/RNase J1 (2007), Mol. Microbiol., 63, 127-138.
[Liu 2007] Liu, Y.; Chen, Z.; Ng, T.B.; Zhang, J.; Zhou, M.; Song, F.; Lu, F.; Liu, Y. Bacisubin, an antifungal protein with ribonuclease and hemagglutinating activities from Bacillus subtilis strain B-916 (2007), Peptides, 28, 553-559.
[Mathy 2010] Mathy, N.; Hebert, A.; Mervelet, P.; Benard, L.; Dorleans, A.; Li De La Sierra-Gallay, I.; Noirot, P.; Putzer, H.; Condon, C. Bacillus subtilis ribonucleases J1 and J2 form a complex with altered enzyme behaviour (2010), Mol. Microbiol., 75, 489-498.
[Yao 2009] Yao, S.; Sharp, J.S.; Bechhofer, D.H. Bacillus subtilis RNase J1 endonuclease and 5 exonuclease activities in the turnover of DeltaermC mRNA (2009), RNA, 15, 2331-2339.
[Chang 2010] Chang, Y.C.; Franch, W.R.; Oas, T.G. Probing the folding intermediate of Bacillus subtilis RNase P protein by nuclear magnetic resonance (2010), Biochemistry, 49, 9428-9437.
[Yao 2010] Yao, S.; Bechhofer, D.H. Initiation of decay of Bacillus subtilis rpsO mRNA by endoribonuclease RNase Y (2010), J. Bacteriol., 192, 3279-3286.
[Jamalli 2014] Jamalli, A.; Hebert, A.; Zig, L.; Putzer, H. Control of expression of the RNases J1 and J2 in Bacillus subtilis (2014), J. Bacteriol., 196, 318-324.
[Bugrysheva 2010] Bugrysheva, J.; Scott, J. The ribonucleases J1 and J2 are essential for growth and have independent roles in mRNA decay in Streptococcus pyogenes (2010), Mol. Microbiol., 75, 731-743.
[Bruscella 2011] Bruscella, P.; Shahbabian, K.; Laalami, S.; Putzer, H. RNase Y is responsible for uncoupling the expression of translation factor IF3 from that of the ribosomal proteins L35 and L20 in Bacillus subtilis (2011), Mol. Microbiol., 81, 1526-1541.
[Laalami 2013] Laalami, S.; Bessieres, P.; Rocca, A.; Zig, L.; Nicolas, P.; Putzer, H. Bacillus subtilis RNase Y activity in vivo analysed by tiling microarrays (2013), PLoS ONE, 8, e54062.
[Condon 2010] Condon, C. What is the role of RNase J in mRNA turnover? (2010), RNA Biol., 7, 316-321.
[Dorleans 2011] Dorleans, A.; Li de la Sierra-Gallay, I.; Piton, J.; Zig, L.; Gilet, L.; Putzer, H.; Condon, C. Molecular basis for the recognition and cleavage of RNA by the bifunctional 5'-3' exo/endoribonuclease RNase J (2011), Structure, 19, 1252-1261.